Kinetic measurements of one enzymatic reaction
Homo sapiens: glycine N-acyltransferase (EC 2.3.1.13), GLYATL2 (Q8WU03). Source: Identification of glycine N-acyltransferase-like 2 (GLYATL2) as a transferase that produces N-acyl glycines in humans (PMID 20305126).
  forward direction; recombinant; pH 7.4, 37 °C; Vmax 1.556e-05 mol s^-1 g^-1, concentration(Oleoyl-CoA) 5e-06 to 7.5e-05 M, Km(Oleoyl-CoA) 4.4e-06 M, concentration(Glycine) 0.05 M

Reaction: Glycine + Oleoyl-CoA <-> Coenzyme A + N-Oleoyl glycine (SABIO-RK)
MetaNetX Reaction: MNXR172683